Candidate Homo sapiens genes, from OCR of the figure and alias matching: RB1, PCNA, CDKN1B, NOS3, CYP1A2, CASP3, CYP2C19, CYP2C9, BIRC3, XIAP, BIRC2, CDKN1A, CDKN2A, CDK4, AKT1, CYP1A1, CDK6, CCND1, CDK2
Candidate Mus musculus genes, from OCR of the figure and alias matching: Rb1, Pcna, Cdkn1b, Nos3, Cyp1a2, Casp3, Birc3, Xiap, Cdkn1a, Cdkn2a, Cdk4, Akt1, Cyp1a1, Cdk6, Ccnd1, Cdk2

Caption: Interaction network of the Tanshinone-targeted genes. (A) Interaction network established by STITCH. (B) Weighted interaction network demonstrated by Gephi.
Paper: Tanshinone Ameliorates Glucocorticoid-Induced Bone Loss via Activation of AKT1 Signaling Pathway. Yanjun Wang, et al. Front Cell Dev Biol. 2022;10:878433. PMC8995529, F1
Pathway figure: Tanshinone Ameliorates Glucocorticoid-Induced Bone Loss via Activation of AKT1 Signaling Pathway
